GntR regulon
Haemophilus somnus 2336, RegPrecise 3

Biological process: Gluconate utilization
Effector: Gluconate
Regulator family: LacI
Regulator locus tag: HSM_0170
Regulog: GntR - Pasteurellales
Regulator type: Transcription factor
Regulation mode: repressor
Size: 4 genes in 2 operons
Method: comparative genomics reconstruction; positions are relative to the first gene's start codon

Regulated operons:
Operon gntK
  Sites: TTCTGTTACTGGTAACATAT at -227 (score 6.1); AAGTGTTATTGGTAACTTTT at -75 (score 5.3)
  gntK (HSM_0704): Thermoresistant gluconokinase (EC 2.7.1.12)
Operon idnD-idnO-gntU
  Sites: AAAAGTTACCAATAACACTT at -189 (score 5.3); ATATGTTACCAGTAACAGAA at -37 (score 6.1)
  idnD (HSM_0703): L-idonate 5-dehydrogenase (EC 1.1.1.264)
  idnO (HSM_0702): Gluconate 5-dehydrogenase (EC 1.1.1.69)
  gntU (HSM_0701): Low-affinity gluconate transporter
